Data on one enzyme class from the literature (BRENDA) (part 2 of 6)
Localisation in Homo sapiens: mitochondrion [Longley 2010, Sen 2012, Jemt 2011, Kaguni 2016, Sen 2016, Korhonen 2003b, Khan 2016, Makowska-Grzyska 2010]; chromatin (during prophase, DDX11 diffusely coats condensed chromatin) [Pisani 2018]; during metaphase, DDX11 relocates from chromatids to spindle poles and fibres, and during late telophase, DDX11 accumulates at the midbody [Pisani 2018]; nucleolus [Pisani 2018]; nucleus (during interphase, DDX11 has a sparse nuclear localization) [Pisani 2018]; cytoplasm [Vashisht 2015]; the CIA targeting complex is present almost exclusively in the cytoplasmic fraction, whereas XPD is distributed between both cytoplasmic and nuclear fractions. TFIIH components XPB and cyclin H are both enriched in the nuclear fraction, consistent with their essential functions in nuclear processes, although a pool of cytoplasmic cyclin H is also detectable [Vashisht 2015]; nucleus [Vashisht 2015]; helicase TWINKLE is a phage T7-gene 4-like protein expressed in the nucleus and localized in the human mitochondria [Sen 2016]; mitochondrial inner membrane [Li 2016]; mitochondrial matrix [Li 2016]; subcellular localization analysis, overview [Li 2016]; nucleus (mainly) [Li 2016]; peroxisome [Li 2016]; ectopically expressed HDHB colocalizes with Rad51, Rad52, RPA, and ssDNA [Liu 2015]; mitotic spindle [Spies 2014]
Source tissue in Homo sapiens: HeLa cell (maximal level of expression is observed in late G1/early S phase) [Biswas 2001]; heart [Kaguni 2016]; HEK-293 cell [Kaguni 2016]; C-33A cell [Pisani 2018]; HeLa cell [Pisani 2018]; hTERT-RPE1 cell [Pisani 2018]; fibroblast (derived from healthy domors and xeroderma pigmentosum patients) [Vashisht 2015]; ovary [Li 2016]; ovary cancer cell [Li 2016]; colonic cancer cell [Liu 2015]; HCT-116 cell [Liu 2015]; osteosarcoma cell [Liu 2015]; U2-OS cell [Liu 2015]
Variants in Homo sapiens: A318T (mutation associated with mitochondrial disease does not cause profound defects in DNA binding, DNA helicase function, or ATPase activity, kcat/Km (ATP) comparable to wild-type) [Longley 2010]; A359T (mutation associated with mitochondrial disease does not cause profound defects in DNA binding, DNA helicase function, or ATPase activity, kcat/Km (ATP) decreased compared to wild-type, mutant shows a 3-4fold increase in Kd (dsDNA) value compared to wild-type, mutant is much more sensitive to heat inactivation than wild-type) [Longley 2010]; A475P (mutation associated with mitochondrial disease does not cause profound defects in DNA binding, DNA helicase function, or ATPase activity, kcat/Km (ATP) decreased compared to wild-type, mutant shows lowest kcat (ATP) value) [Longley 2010]; F485L (mutation associated with mitochondrial disease does not cause profound defects in DNA binding, DNA helicase function, or ATPase activity, kcat/Km (ATP) decreased compared to wild-type, mutant shows a 3-4fold increase in Kd (dsDNA) value compared to wild-type, mutant is much more sensitive to heat inactivation than wild-type) [Longley 2010]; I367T (mutation associated with mitochondrial disease does not cause profound defects in DNA binding, DNA helicase function, or ATPase activity, kcat/Km (ATP) slightly decreased compared to wild-type, mutant shows a higher Km (ATP) and kcat value compared to wild-type) [Longley 2010]; K319E (mutation associated with mitochondrial disease does not cause profound defects in DNA binding, DNA helicase function, or ATPase activity, kcat/Km (ATP) comparable to wild-type) [Longley 2010]; K319T (mutation associated with mitochondrial disease does not cause profound defects in DNA binding, DNA helicase function, or ATPase activity, kcat/Km (ATP) decreased compared to wild-type) [Longley 2010]; L381P (mutation associated with mitochondrial disease does not cause profound defects in DNA binding, DNA helicase function, or ATPase activity, kcat/Km (ATP) increased compared to wild-type, mutant shows a higher Km (ATP) and kcat value compared to wild-type) [Longley 2010]; P335L (mutation associated with mitochondrial disease does not cause profound defects in DNA binding, DNA helicase function, or ATPase activity, kcat/Km (ATP) decreased compared to wild-type) [Longley 2010]; R303W (mutation associated with mitochondrial disease does not cause profound defects in DNA binding, DNA helicase function, or ATPase activity, kcat/Km (ATP) comparable to wild-type, mutant is much more sensitive to heat inactivation than wild-type) [Longley 2010]
Variants in Homo sapiens: R334Q (mutation associated with mitochondrial disease does not cause profound defects in DNA binding, DNA helicase function, or ATPase activity, kcat/Km (ATP) decreased compared to wild-type) [Longley 2010]; R354P (mutation associated with mitochondrial disease does not cause profound defects in DNA binding, DNA helicase function, or ATPase activity, kcat/Km (ATP) decreased compared to wild-type) [Longley 2010]; R357P (mutation associated with mitochondrial disease does not cause profound defects in DNA binding, DNA helicase function, or ATPase activity, kcat/Km (ATP) slightly decreased compared to wild-type) [Longley 2010]; R374Q (mutation associated with mitochondrial disease does not cause profound defects in DNA binding, DNA helicase function, or ATPase activity, kcat/Km (ATP) decreased compared to wild-type, mutant shows a higher Km (ATP) value compared to wild-type, mutant shows a 3-4fold increase in Kd (dsDNA) and a 2fold increase in Kd (ssDNA) value compared to wild-type, mutant is much more sensitive to heat inactivation than wild-type) [Longley 2010]; S369P (mutation associated with mitochondrial disease does not cause profound defects in DNA binding, DNA helicase function, or ATPase activity, kcat/Km (ATP) decreased compared to wild-type) [Longley 2010]; S369Y (mutation associated with mitochondrial disease does not cause profound defects in DNA binding, DNA helicase function, or ATPase activity, kcat/Km (ATP) increased compared to wild-type, mutant shows a 3-4fold increase in Kd (dsDNA) value compared to wild-type, mutant is much more sensitive to heat inactivation than wild-type) [Longley 2010]; T457I (mutation associated with mitochondrial disease does not cause profound defects in DNA binding, DNA helicase function, or ATPase activity, kcat/Km (ATP) decreased compared to wild-type) [Longley 2010]; W315L (mutation associated with mitochondrial disease does not cause profound defects in DNA binding, DNA helicase function, or ATPase activity, kcat/Km (ATP) slightly decreased compared to wild-type, mutant is much more sensitive to heat inactivation than wild-type) [Longley 2010]; W474C (mutation associated with mitochondrial disease does not cause profound defects in DNA binding, DNA helicase function, or ATPase activity, kcat/Km (ATP) decreased compared to wild-type) [Longley 2010]; Y508C (mutation associated with mitochondrial disease does not cause profound defects in DNA binding, DNA helicase function, or ATPase activity, kcat/Km (ATP) decreased compared to wild-type, mutant shows a 3-4fold increase in Kd (dsDNA) value compared to wild-type) [Longley 2010]
Variants in Homo sapiens: K421A (the Walker A mutant K421A of TWINKLE fails to unwind dsDNA) [Sen 2012]; A349P (expression of a FANCJ mutant protein with a pathogenic A349P amino acid substitution in a wild-type background exerts a dominant negative effect on resistance to DNA cross-linking agents or TMS) [Wu 2012a]; DELTAQ25 (mutant bearing a deletion of Q25 shows a similar phenotype as Q25A) [Wu 2012a]; K52R (mutant is seriously compromised in its ATPase activity, kcat (ATP) highly decreased compared to wild-type) [Wu 2012a]; Q25A (Q25A mutation of the invariant glutamine in the Q motif abolishes its ability to complement cisplatin or telomestatin sensitivity of a fancj null cell line and exerts a dominant negative effect. Mutant shows impaired FANCJ helicase activity and ATPase activity but displays ATP binding and temperature-induced unfolding transition similar to wild-type. Mutant exists only as a monomer. Km (ATP) increased compared to wild-type, kcat 10fold decreased compared to wild-type) [Wu 2012a]; His-tagged HDHB fragments incubated with glutathione beads bind to GST-RPA70N. HDHB residues 394-958 and 459-811 bind specifically to GST-RPA70N beads, demonstrating a specific interaction between HDHB 459-811 and RPA70N [Guler 2012]; R112H (most common mutations in TTD patients, amino acid substitution R112H, is localized in the Fe-S domain of XPD just before the first conserved cysteine residue. Missense mutation results in a complete loss of XPD helicase activity and a reduced basal transcription activity of the TFIIH complex) [Wu 2012b]; K50R site-directed mutagenesis, ATPase dead mutant, fails completely to unwind triplex substrates [Guo 2015]; K897del site-directed mutagenesis, the mutant fails in unwinding the DNA substrates [Guo 2015]; enzyme inhibition by siRNA [Guo 2015]; A359T (naturally occurring mutation in the linker region or CTD of the human enzyme) [Kaguni 2016]; F485L (naturally occurring mutation in the linker region or CTD of the human enzyme) [Kaguni 2016]; L381P (naturally occurring mutation in the linker region or CTD of the human enzyme) [Kaguni 2016]; ATP-dependent DNA unwinding increases about 50% with the overexpression of full-length enzyme from Twinkle gene in HEK-293 cells. The C-terminal region of human mtDNA helicase that is removed in T66 (66 kDa variant) represents an extension relative to the T7 gp4 polypeptide, and the further N-terminal deletion in T57 (57 kDA variant) at position K144 is consistent with the removal of the N-terminal zinc-binding domain (ZBD) in T7 gp4. An NTD only construct (DELTA372-684) shows no ATPase activity [Kaguni 2016]
Variants in Homo sapiens: S369P (naturally occurring mutation in the linker region or CTD of the human enzyme) [Kaguni 2016]; in various human cellular systems, DDX11 downregulation by small interfering RNAs (siRNAs) causes a profound delay in mitotic progression leading to chromosome segregation anomalies and sister chromatid cohesion defects [Pisani 2018]; C190S (site-directed mutagenesis) [Vashisht 2015]; generation of truncated enzyme forms, e.g. mutant DELTA277-286 [Vashisht 2015]; generation of a TWINKLE mutant lacking the first 42 amino acids [Sen 2016]
Subunits in Homo sapiens: x * 70000, SDS-PAGE [Korhonen 2003a, Korhonen 2003b]; hexamer (6 * 116000, SDS-PAGE) [Biswas 2001]; monomer (1 * 71000, SDS-PAGE) [Gu 2008]; hexamer [Longley 2010, Makowska-Grzyska 2010]; hexamer (recombinant TWINKLE assembles into hexamers and higher oligomers, and addition of MgUTP stabilizes hexamers over higher oligomers) [Sen 2012]; oligomer (recombinant TWINKLE assembles into hexamers and higher oligomers, and addition of MgUTP stabilizes hexamers over higher oligomers) [Sen 2012]; dimer (FANCJ exists as molecular weight species corresponding to a monomer and a dimer, and the dimeric form displays a higher specific activity for ATPase and helicase, as well as greater DNA binding) [Wu 2012a]; monomer (FANCJ exists as molecular weight species corresponding to a monomer and a dimer, and the dimeric form displays a higher specific activity for ATPase and helicase, as well as greater DNA binding) [Wu 2012a]; hexamer (6 * 72000, SDS-PAGE) [Kaguni 2016]; modular nature of a recombinant form of the human mitochondrial DNA (mtDNA) helicase. Under conditions of high ionic strength mtDNA helicase forms hexamers and heptamers, the proportion of which is shifted, at low ionic strength, toward the heptameric state in the presence of Mg2+ and ATPgammaS. Limited proteolysis with trypsin demonstrated that binding of ATP produces a conformational change that is distinct from that in the presence of ADP. Domain model of the human mtDNA helicase, and heptameric three-dimensional structure model, overview. Modelling of the RPD domain [Kaguni 2016]; domain structure, with location of the catalytic core domains HD1 and HD2 (two canonical RecA folds), and three-dimensional structre of DDX11. Structure comparisons, overview [Pisani 2018]; hexamer (TWINKLE is a ring-shaped hexameric helicase) [Sen 2016]; analysis of the secondary structure of the HELQ protein and functional domain, overview. HELQ is mainly composed of alpha-helixes (46.48%) and random coils (43.05%), with extended strands accounting for only 10.26% of the structure [Li 2016]; x * 72000, calculated from amino acid sequence [Korhonen 2003b]
Molecular weight in Homo sapiens: 70000 Da (x * 70000, SDS-PAGE) [Korhonen 2003a]; 116000 Da (6 * 116000, SDS-PAGE) [Biswas 2001]; 600000 Da (gel filtration) [Biswas 2001]; 71000 Da (1 * 71000, SDS-PAGE) [Gu 2008]; 72000 Da (SDS-PAGE) [Longley 2010]; 420000 Da (velocity sedimentation and gel filtration) [Kaguni 2016]
pH optimum in Homo sapiens: 7.8 (assay at) [Korhonen 2003a]; 7.5 (assay at) [Longley 2010, Sen 2012, Guler 2012, Jemt 2011, Sen 2016]; 7.4 (assay at) [Wu 2012a]
Temperature optimum in Homo sapiens: 37 °C (assay at) [Korhonen 2003a, Longley 2010, Guler 2012]; 30 °C (assay at) [Sen 2012, Wu 2012a]; 37 helicase assay at [Guo 2015]; 25-30 °C (assay at) [Sen 2016]
Thermal stability in Homo sapiens: 42 °C (wild-type protein has a half-liife if 7.9 min at 42°C) [Longley 2010]
Cloning in Homo sapiens: expression in Escherichia coli [Biswas 2001]; human hPif1 (nuclear form amino acids 1641) and the hPif helicase domain (hPifHD, amino acid residues 206620) are cloned as a fusion protein with glutathione S-transferase in pET11c. GST-hPifHD is expressed in Escherichia coli BL21(DE3) cells [George 2009]; overexpressed in Escherichia coli as His-tagged fusion proteins [Longley 2010]; expressed in insect cells using the baculovirus expression system [Wu 2012a]; expressed in Hi5 insect cells [Guler 2012]; expressed in SF9 cells as His-tagged fusion proteins lacking the N-terminal mitochondrial targeting signal using the baculovirus expression system [Jemt 2011]; recombinant expression of FLAG3-tagged wild-type and mutant enzymes in HEK293T cells [Guo 2015]; gene Twinkle, sequence comparisons, recombinant overexpression in HEK-293 cells [Kaguni 2016]; gene DDX11, DNA and amino acid sequence determination and analysis [Pisani 2018]; recombinant expression of HA3-FLAG3-tagged wild-type and mutant enzymes in HEK-293 cells [Vashisht 2015]; recombinant expression of C-terminally His6-tagged wild-type TWINKLE and truncated mutant in Escherichia coli strain Rosetta (DE3) [Sen 2016]; ectopically expressed HDHB colocalizes with Rad51, Rad52, RPA, and ssDNA [Liu 2015]; expressed in Sf9 insect cells [Korhonen 2003b]
Purification in Homo sapiens: generation of recombinant baculovirus encoding the human TWINKLE gene, expression in insect cells [Korhonen 2003a]; streamlined purification for the production of near-homogeneous and high yield recombinant forms of the human mitochondrial DNA helicase, minimizing the number of steps and the time elapsed for purification [Ziebarth 2009]; full-length PIF1 with a 6* histidine tag at the N-terminus, a C-terminal truncated form (PIF1N) and a N-terminal truncated form (PIF1C) [Gu 2008]; using Ni-NTA chromatography [Longley 2010, Jemt 2011]; recombinant HA3-FLAG3-tagged wild-type and mutant enzymes from HEK-293 cells by affinity chromatography. XPD copurifies with known TFIIH subunits (XPB, cyclin H, CDK7, and GTF2H1) as well as with the CIA targeting complex (MMS19, CIAO1, and FAM96B) [Vashisht 2015]; recombinant C-terminally His6-SUMO-tagged wild-type TWINKLE and truncated mutant from Escherichia coli strain Rosetta (DE3) by nickel affinity chromatography, tag cleavage through Sumo-protease, anion exchange chromatography, and gel filtration [Sen 2016]; Ni-agarose column chromatography, hydroxyapatite column chromatography, and HiTrap heparin-Sepharose column chromatography [Korhonen 2003b]
Application in Homo sapiens: diagnostics (DNA helicase HELQ is a marker for ovarian cancer) [Li 2016]; medicine (modulation the function of HELQ helicase may be used in the treatment of ovarian cancer) [Li 2016]
pH Optimum in Homo sapiens: 7.5 helicase assay at [Guo 2015]
Natural substrates and products in Saccharomyces cerevisiae: ATP + H2O -> ADP + phosphate (5' to 3' DNA helicase. The ATPase/helicase activity of Rrm3p is required for its role in telomeric and subtelomeric DNA replication. Because Rrm3p is telomere-associated in vivo, it likely has a direct role in telomere replication) [Ivessa 2002a]; ATP + H2O -> ADP + phosphate [Singh 2015, Nickens 2018]
Substrates and products in Saccharomyces cerevisiae: ATP + H2O -> ADP + phosphate (hydrolyzes ATP and dATP with equal efficiency. ATPase activity of the enzyme is absolutely DNA-dependent. DNA sequences containing pyrimidine stretches are more effective activators than those containing purine stretches. poly(dC) appears to be the most effective activator of the ATPase activity. DNA helicase migrates on a DNA template in 5' to 3' direction) [Biswas 1997]; dATP + H2O -> dADP + phosphate (hydrolyzes ATP and dATP with equal efficiency. ATPase activity of the enzyme is absolutely DNA-dependent) [Biswas 1997]; ATP + H2O -> ADP + phosphate [Ivessa 2002a]; ATP + H2O -> ADP + phosphate (unwinds partial duplex DNA substrates, as long as 343 base pairs in length, in a reaction that is dependent on either ATP or dATP hydrolysis. The direction of the unwinding reaction is 5' to 3' with respect to the strand of DNA on which the enzyme is bound) [Bean 1993]; dATP + H2O -> dADP + phosphate (unwinds partial duplex DNA substrates, as long as 343 base pairs in length, in a reaction that is dependent on either ATP or dATP hydrolysis. The direction of the unwinding reaction is 5' to 3' with respect to the strand of DNA on which the enzyme is bound) [Bean 1993]; ATP + H2O -> ADP + phosphate (ATP hydrolysis is required for unwinding of DNA catalyzed by the DNA helicase, the enzyme moves in the 5 to 3 direction on a single-stranded DNA to catalyze unwinding of double-stranded regions of DNA in the 3' to 5' direction) [Shimizu 1993]; dATP + H2O -> dADP + phosphate (ATP hydrolysis is required for unwinding of DNA catalyzed by the DNA helicase, the enzyme moves in the 5 to 3 direction on a single-stranded DNA to catalyze unwinding of double-stranded regions of DNA in the 3' to 5' direction. dATP shows 95% of the activity with ATP) [Shimizu 1993]; Saccharomyces cerevisiae Hrq1 and Pif1 DNA helicases synergistically modulate telomerase activity in vitro. The helicases alone have equal-but-opposite biphasic effects on telomerase, with Hrq1 stimulating activity at high concentrations. When the helicases are combined in reactions, they synergistically inhibit or stimulate telomerase activity depending on which helicase is catalytically active. Hrq1 affects telomerase activity by a different mechanism than Pif1. Pif1 helicase activity is stimulated by RNA-DNA hybrids [Nickens 2018]; duplex DNA -> ? (partially duplex DNA substrate in which a 36-mer oligonucleotide and a 25-mer oligonucleotide are annealed at, respectively, the 5'and 3' ends of linear, single-stranded M13 DNA) [Ivessa 2002b]
Substrates and products in Saccharomyces cerevisiae: enzyme Rrm3p is an ATPase and 5' to 3' DNA helicase [Ivessa 2002b]
Cofactors in Saccharomyces cerevisiae: ATP (dependent on) [Ivessa 2002b]
Metals and ions in Saccharomyces cerevisiae: Mg2+ (required) [Ivessa 2002a, Bean 1993, Singh 2015, Nickens 2018]; Mn2+ (can substitute for Mg2+, less effective) [Bean 1993]; Mg2+ (requires divent cation, Mg2+ or Mn2+) [Shimizu 1993]; Mn2+ (requires divent cation, Mg2+ or Mn2+) [Shimizu 1993]; Mg2+ (dependent on) [Ivessa 2002b]; Mg2+ (8 mM used in assay conditions) [Sparks 2019]
Activators (+) in Saccharomyces cerevisiae: single-stranded DNA (stimulates activity) [Biswas 1997]; single-stranded DNA binding protein (of Escherichia coli (SSB), stimulates to a lower extent) [Biswas 1997]; yeast replication protein A (stimulates significantly) [Biswas 1997]; single-stranded DNA (stimulates) [Ivessa 2002a]; single-stranded DNA-binding protein (from Escherichia coli, strongly stimulates when long partial duplex substrates are used) [Bean 1993]; RNA-DNA hybrid (Pif1 helicase activity is stimulated by RNA-DNA hybrids) [Nickens 2018]
Inhibitors (-) in Saccharomyces cerevisiae: NaCl (ATPase activity is inhibited by salt (NaCl) above 50 mM with a half-maximal inhibition at about 110 mM) [Biswas 1997]; EDTA [Bean 1993]
KM in Saccharomyces cerevisiae: 0.09 mM for ATP (pH 7.5, 30°C) [Biswas 1997]; 0.2 mM for ATP (pH 7.8, 30°C) [Shimizu 1993]; 0.25 mM for dATP (pH 7.8, 30°C) [Shimizu 1993]
Function in Saccharomyces cerevisiae: evolution (Sen1p is a nuclear superfamily 1 RNA/DNA helicase) [Singh 2015]; malfunction (SEN1 mutants are unable to interact with RNA processing machinery Rnt1p and exhibit a flocculation phenotype. Mutations in SEN1 induce non-sexual flocculation in haploid mutant cells) [Singh 2015]; metabolism (cooperative role of Rnt1p, Rrp6p and the Nrd1-Nab3-Sen1 (NNS) complex in the repression of flocculation FLO genes) [Singh 2015]; physiological function (Sen1p is a transcriptional termination factor in Saccharoymces cerevisiae. It is a nuclear superfamily 1 RNA/DNA helicase that is encoded by an essential gene SEN1. It is a key component of the NNS complex that terminates transcription of most non-coding transcripts, like small nuclear (sn) and small nucleolar (sno) RNAs, and some coding transcripts at RNA polymerase pause sites. The NNS complex interacts with the Trf4/Air2/Mtr4p polyadenylation (TRAMP) complex to mediate 30-end formation of some mRNAs, snRNAs, snoRNAs, and cryptic unstable transcripts (CUTs). Nrd1p and Sen1p function by interacting with different phosphorylated forms of the C-terminal domain (CTD). Two different mechanisms are reported for the association of Sen1p with Rpb1p: either direct binding to the Ser2-phosphorylated CTD or through indirect interaction with the Ser5-phosphorylated CTD as a component of the NNS complex. In another mechanism, exchange of Nrd1p and Pcf11p on chromatin facilitate RNA Pol II pausing and CTD Ser2 phosphorylation, promoting. Sen1p activity that is required for NNS-dependent transcription termination in vivo. Sen1p interacts with Glc7p, the yeast protein phosphatase 1 and a component of the cleavage and polyadenylation facto (CPF). Glc7p can dephosphorylate Sen1p in vitro, which might affect NNS complex functionality) [Singh 2015]; metabolism (Saccharomyces cerevisiae Hrq1 and Pif1 DNA helicases synergistically modulate telomerase activity in vitro. The helicases alone have equal-but-opposite biphasic effects on telomerase, with Hrq1 stimulating activity at high concentrations. When the helicases are combined in reactions, they synergistically inhibit or stimulate telomerase activity depending on which helicase is catalytically active. Hrq1 and Pif1 interact and their concerted activities ensure proper telomere length homeostasis in vivo. Modelling of Hrq1 and Pif1 cooperatively contributing to telomere length homeostasis in yeast, overview. Hrq1 affects telomerase activity by a different mechanism than Pif1. Pif1 acts on a long (50 nt) primer. Pif1 shows a complex activity profile over the range of concentrations tested) [Nickens 2018]
Function in Saccharomyces cerevisiae: physiological function (Saccharomyces cerevisiae Pif1 DNA helicase synergistically modulates telomerase activity. It is a catalytic inhibitor of telomerase. The enzyme is involved in telomerase regulation together with DNA helicase Hrq1) [Nickens 2018]; malfunction (enzyme loss results in replication fork pausing at specific sites in subtelomeric DNA, such as at inactive replication origins, and at internal tracts of C1-3A/TG1-3 DNA) [Ivessa 2002b]; physiological function (the enzyme promotes replication fork progression through telomeric and subtelomeric DNA) [Ivessa 2002b]; physiological function (the enzyme aids DNA synthesis by the mitochondrial DNA polymerase through G-quadruplexes) [Sparks 2019]
Localisation in Saccharomyces cerevisiae: nucleus [Singh 2015, Sparks 2019]; mitochondrion [Sparks 2019]
Post-translational modification in Saccharomyces cerevisiae: phosphoprotein (the C-terminal domain (CTD) of SEN1 is Ser5-phosphorylated as a component of the NNS complex. Glc7p can dephosphorylate Sen1p in vitro, which might affect NNS complex functionality) [Singh 2015]
Variants in Saccharomyces cerevisiae: G1747D (site-directed mutagenesis, the sen1-1 mutation affects function and is present in a conserved ATP-helicase region of SEN1, and this single base change results in a heat-sensitive mutation that alters the cellular abundance of many RNA species. The mutation causes an upregulation of FLO genes) [Singh 2015]; K128E (site-directed mutagenesis, the mutation affects protein interactions, the mutant shows the flocculation phenotype) [Singh 2015]; generation of a sen1DELTAN mutant strain and complemetation of the mutant with expression of the full-length wild-type SEN1 gene. The mutation in SEN1 affects the protein interactions and induce non-sexual flocculation in haploid mutant cells, flocculation phenotype, overview [Singh 2015]; R302W (site-directed mutagenesis, the mutation affects protein interactions, the mutant shows an unaltered phenotype compared to wild-type) [Singh 2015]; K264A (site-directed mutagenesis, catalytically inactive mutant, the mutant shows increased KD value, but unaltered DNA binding compared to wild-type. Pif1-K264A has no significant effects on overall telomerase activity relative to the telomerase alone control) [Nickens 2018]; K260A (helicase-dead mutant) [Ivessa 2002b]
Subunits in Saccharomyces cerevisiae: hexamer (6 * 90000, SDS-PAGE) [Biswas 1997]; monomer (1 * 135000, SDS-PAGE) [Bean 1993]; x * 12000, SDS-PAGE [Shimizu 1993]
Molecular weight in Saccharomyces cerevisiae: 90000 Da (6 * 90000, SDS-PAGE) [Biswas 1997]; 500000 Da (gel filtration) [Biswas 1997]; 135000 Da (1 * 135000, SDS-PAGE) [Bean 1993]; 12000 Da (x * 12000, SDS-PAGE) [Shimizu 1993]
pH optimum in Saccharomyces cerevisiae: 7.6 (assay at) [Ivessa 2002a]; 7.5 (unwinding reaction) [Bean 1993]; 7.5 [Shimizu 1993]
pH range in Saccharomyces cerevisiae: 6-9 (pH 6.0: about 35% of maximal activity, pH 9.0: about 65% of maximal activity) [Bean 1993]
Temperature optimum in Saccharomyces cerevisiae: 37 °C (assay at) [Ivessa 2002a]
Cloning in Saccharomyces cerevisiae: expression in Escherichia coli [Biswas 1997]; expression of a truncated version of Rrm3p as a GST fusion protein in Saccharomyces cerevisiae. This polypeptide (Rrm3pDELTAN), contains amino acids 194 to 723 of the 723-amino-acid protein, including all seven helicase motifs as well as 56 amino acids amino-terminal of the first helicase motif. Rrm3pDELTAN is expressed under the control of a galactose-inducible promoter [Ivessa 2002a]
Purification in Saccharomyces cerevisiae: ammonium sulfate precipitation, GST column chromatography, and Q Sepharose column chromatography [Ivessa 2002b]

Enzyme: EC 5.6.2.3: DNA 5'-3' helicase.
Names used in Homo sapiens: TWINKLE [Korhonen 2003a, Sen 2012, Kaguni 2016, Sen 2016, Korhonen 2003b, Makowska-Grzyska 2010]; PIF1 [Gu 2008]; PIF1 helicase [Gu 2008, George 2009]; hPif1 [George 2009]; C10orf2 [Longley 2010, Khan 2016]; FANCJ [Wu 2012a, Spies 2014]; Fanconi Anemia Group J Protein [Wu 2012a]; HDHB [Guler 2012, Liu 2015]; human DNA helicase B [Guler 2012]; TWINKLE DNA helicase [Jemt 2011]; XPD [Wu 2012b, Vashisht 2015]; ChlR1 helicase [Guo 2015]; mitochondrial DNA helicase [Kaguni 2016, Sen 2016]; mitochondrial replicative DNA helicase [Kaguni 2016]; mtDNA helicase [Kaguni 2016, Makowska-Grzyska 2010]; replicative mtDNA helicase [Kaguni 2016]; TWNK [Kaguni 2016, Sen 2016]; ATP-dependent DNA helicase [Pisani 2018]; ChlR1 [Pisani 2018, Spies 2014]; DDX11 [Pisani 2018, Spies 2014]; DNA helicase [Pisani 2018]; xeroderma pigmentosum group D DNA helicase [Vashisht 2015]; XPD helicase [Vashisht 2015]; human mitochondrial DNA helicase [Sen 2016]; ATP-dependent helicase [Li 2016]; DNA helicase HELQ [Li 2016]; helicase POLQ-like (UniProt) [Li 2016]; HELQ [Li 2016]; 5'-3' DNA helicase [Liu 2015]; DNA helicase B [Liu 2015]; HELB [Liu 2015]; BACH1 [Spies 2014]; Rtel1 [Spies 2014]; XPD helicase (Xeroderma pigmentosum complementation group D) [Spies 2014]; mitochondrial DNA replicative helicase Twinkle [Khan 2016]
Protein in Saccharomyces cerevisiae: studied in [Biswas 1997, Bean 1993, Shimizu 1993, Ivessa 2002b, Sparks 2019]; PIF1 (P07271) [Ivessa 2002a, Nickens 2018]; SEN1 (Q00416) [Singh 2015]
Names used in Saccharomyces cerevisiae: DNA helicase A [Biswas 1997]; 5' to 3' DNA helicase [Ivessa 2002a, Ivessa 2002b]; Rrm3p [Ivessa 2002a, Ivessa 2002b]; scHelI [Bean 1993]; DNA helicase III [Shimizu 1993]; RNA/DNA helicase [Singh 2015]; SEN1 [Singh 2015]; Sen1p [Singh 2015]; PIF1 [Nickens 2018]; PIF1 helicase [Nickens 2018, Sparks 2019]

References:
[Biswas 1997] Biswas, E.E.; Fricke W.M.; Chen, P.H.; Biswas, S.B. Yeast DNA helicase A: cloning, expression, purification, and enzymatic characterization (1997), Biochemistry, 36, 13277-13284.
[Ivessa 2002a] Ivessa, A.S.; Zhou, J.Q.; Schulz, V.P.; Monson, E.K.; Zakian, V.A. Saccharomyces Rrm3p, a 5' to 3' DNA helicase that promotes replication fork progression through telomeric and subtelomeric DNA (2002), Genes Dev., 16, 1383-1396.
[Bean 1993] Bean, D.W.; Kallam, W.E. Jr.; Matson, S.W. Purification and characterization of a DNA helicase from Saccharomyces cerevisiae (1993), J. Biol. Chem., 268, 21783-21790.
[Shimizu 1993] Shimizu, K.; Sugino, A. Purification and characterization of DNA helicase III from the yeast Saccharomyces cerevisiae (1993), J. Biol. Chem., 268, 9578-9584.
[Korhonen 2003a] Korhonen, J.A.; Gaspari, M.; Falkenberg M. TWINKLE has 5' -> 3' DNA helicase activity and is specifically stimulated by mitochondrial single-stranded DNA-binding protein (2003), J. Biol. Chem., 278, 48627-48632.
[Ziebarth 2009] Ziebarth, T.D.; Kaguni, L.S. Purification strategy for recombinant forms of the human mitochondrial DNA helicase (2009), Methods Mol. Biol., 554, 121-126.
[Biswas 2001] Biswas, E.E; Nagele, R.G.; Biswas, S. A novel human hexameric DNA helicase: expression, purification and characterization. (2001), Nucleic Acids Res., 29, 1733-1740.
[Gu 2008] Gu, Y.; Masuda, Y.; Kamiya, K. Biochemical analysis of human PIF1 helicase and functions of its N-terminal domain (2008), Nucleic Acids Res., 36, 6295-6308.
[George 2009] George, T.; Wen, Q.; Griffiths, R.; Ganesh, A.; Meuth, M.; Sanders, C.M. Human Pif1 helicase unwinds synthetic DNA structures resembling stalled DNA replication forks (2009), Nucleic Acids Res., 37, 6491-6502.
[Longley 2010] Longley, M.J.; Humble, M.M.; Sharief, F.S.; Copeland, W.C. Disease variants of the human mitochondrial DNA helicase encoded by C10orf2 differentially alter protein stability, nucleotide hydrolysis, and helicase activity (2010), J. Biol. Chem., 285, 29690-29702.
[Sen 2012] Sen, D.; Nandakumar, D.; Tang, G.Q.; Patel, S.S. Human mitochondrial DNA helicase TWINKLE is both an unwinding and annealing helicase (2012), J. Biol. Chem., 287, 14545-14556.
[Wu 2012a] Wu, Y.; Sommers, J.A.; Loiland, J.A.; Kitao, H.; Kuper, J.; Kisker, C.; Brosh, R.M. The Q Motif of Fanconi Anemia Group J Protein (FANCJ) DNA Helicase Regulates Its Dimerization, DNA Binding, and DNA Repair Function (2012), J. Biol. Chem., 287, 21699-21716.
[Guler 2012] Guler, G.D.; Liu, H.; Vaithiyalingam, S.; Arnett, D.R.; Kremmer, E.; Chazin, W.J.; Fanning, E. Human DNA helicase B (HDHB) binds to replication protein A and facilitates cellular recovery from replication stress (2012), J. Biol. Chem., 287, 6469-6481.
[Jemt 2011] Jemt, E.; Farge, G.; Baeckstroem, S.; Holmlund, T.; Gustafsson, C.M.; Falkenberg, M. The mitochondrial DNA helicase TWINKLE can assemble on a closed circular template and support initiation of DNA synthesis (2011), Nucleic Acids Res., 39, 9238-9249.
[Wu 2012b] Wu, Y.; Brosh, R.M. DNA helicase and helicase-nuclease enzymes with a conserved iron-sulfur cluster (2012), Nucleic Acids Res., 40, 4247-4260.
[Guo 2015] Guo, M.; Hundseth, K.; Ding, H.; Vidhyasagar, V.; Inoue, A.; Nguyen, C.H.; Zain, R.; Lee, J.S.; Wu, Y. A distinct triplex DNA unwinding activity of ChlR1 helicase (2015), J. Biol. Chem., 290, 5174-5189.
[Kaguni 2016] Kaguni, L.S.; Oliveira, M.T. Structure, function and evolution of the animal mitochondrial replicative DNA helicase (2016), Crit. Rev. Biochem. Mol. Biol., 51, 53-64 .
[Singh 2015] Singh, V.; Azad, G.K.; Sariki, S.K.; Tomar, R.S. Flocculation in Saccharomyces cerevisiae is regulated by RNA/DNA helicase Sen1p (2015), FEBS Lett., 589, 3165-3174 .
[Pisani 2018] Pisani, F.M.; Napolitano, E.; Napolitano, L.M.R.; Onesti, S. Molecular and cellular functions of the Warsaw breakage syndrome DNA helicase DDX11 (2018), Genes (Basel), 9, 564 .
[Vashisht 2015] Vashisht, A.A.; Yu, C.C.; Sharma, T.; Ro, K.; Wohlschlegel, J.A. The association of the Xeroderma pigmentosum group D DNA helicase (XPD) with transcription factor IIH is regulated by the cytosolic iron-sulfur cluster assembly pathway (2015), J. Biol. Chem., 290, 14218-14225 .
[Nickens 2018] Nickens, D.G.; Rogers, C.M.; Bochman, M.L. The Saccharomyces cerevisiae Hrq1 and Pif1 DNA helicases synergistically modulate telomerase activity in vitro (2018), J. Biol. Chem., 293, 14481-14496 .
[Sen 2016] Sen, D.; Patel, G.; Patel, S.S. Homologous DNA strand exchange activity of the human mitochondrial DNA helicase TWINKLE (2016), Nucleic Acids Res., 44, 4200-4210 .
[Li 2016] Li, Y.P.; Yang, J.J.; Xu, H.; Guo, E.Y.; Yu, Y. Structure-function analysis of DNA helicase HELQ a new diagnostic marker in ovarian cancer (2016), Oncol. Lett., 12, 4439-4444 .
[Liu 2015] Liu, H.; Yan, P.; Fanning, E. Human DNA helicase B functions in cellular homologous recombination and stimulates Rad51-mediated 5-3 heteroduplex extension in vitro (2015), PLoS ONE, 10, e0116852 .
[Spies 2014] Spies, M. Two steps forward, one step back Determining XPD helicase mechanism by single-molecule fluorescence and high-resolution optical tweezers (2014), DNA Repair, 20, 58-70 .
[Ivessa 2002b] Ivessa, A.S.; Zhou, J.Q.; Schulz, V.P.; Monson, E.K.; Zakian, V.A. Saccharomyces Rrm3p, a 5' to 3' DNA helicase that promotes replication fork progression through telomeric and subtelomeric DNA (2002), Genes Dev., 16, 1383-1396 .
[Korhonen 2003b] Korhonen, J.A.; Gaspari, M.; Falkenberg, M. TWINKLE has 5' -> 3' DNA helicase activity and is specifically stimulated by mitochondrial single-stranded DNA-binding protein (2003), J. Biol. Chem., 278, 48627-48632 .
[Khan 2016] Khan, I.; Crouch, J.D.; Bharti, S.K.; Sommers, J.A.; Carney, S.M.; Yakubovskaya, E.; Garcia-Diaz, M.; Trakselis, M.A.; Brosh, R.M. Biochemical characterization of the human mitochondrial replicative twinkle helicase substrate specificity, DNA branch migration, and ability to overcome blockades to DNA unwinding (2016), J. Biol. Chem., 291, 14324-14339 .
[Makowska-Grzyska 2010] Makowska-Grzyska, M.; Ziebarth, T.; Kaguni, L. Physical analysis of recombinant forms of the human mitochondrial DNA helicase (2010), Methods, 51, 411-415 .
[Sparks 2019] Sparks, M.; Singh, S.; Burgers, P.; Galletto, R. Complementary roles of Pif1 helicase and single stranded DNA binding proteins in stimulating DNA replication through G-quadruplexes (2019), Nucleic Acids Res., 47, 8595-8605 .